A biochemical reaction

## Equation
N-Formimino-L-glutamate + H2O <=> L-Glutamate + Formamide

## Compounds
H2O (C00001, H2O)
L-Glutamate (C00025, C5H9NO4)
N-Formimino-L-glutamate (C00439, C6H10N2O4)
Formamide (C00488, CH3NO)

## Substrate-product pairs
L-Glutamate / N-Formimino-L-glutamate (RC00221)
N-Formimino-L-glutamate / Formamide (RC00681)

## Pathways
Histidine metabolism (map00340)
Metabolic pathways (map01100)

## Modules
Histidine degradation, histidine => N-formiminoglutamate => glutamate (M00045)

This reaction is N-formimino-L-glutamate formiminohydrolase.
KEGG reaction R02285

## Enzymes
formimidoylglutamase (EC 3.5.3.8)

## Orthologs
formiminoglutamase (hutG, K01479)

## Cross-references
RHEA: 22495
